Organism: Homo sapiens
Specific function: Probably plays a major role in determining the retinal structure as well as in the closure of the neural tube.May regulate extracellular matrix-dependent motility and morphogenesis of endothelial and non-endothelial cells; the function requires homotrimerization and implicates MAPK signaling.Potently inhibits endothelial cell proliferation and angiogenesis (PubMed:9459295). May inhibit angiogenesis by binding to the heparan sulfate proteoglycans involved in growth factor signaling (By similarity). Inhibits VEGFA-induced endothelial cell proliferation and migration. Seems to inhibit VEGFA-mediated signaling by blocking the interaction of VEGFA to its receptor KDR/VEGFR2. Modulates endothelial cell migration in an integrin-dependent manner implicating integrin ITGA5:ITGB1 and to a lesser extent ITGAV:ITGB3 and ITGAV:ITGB5 (By similarity). May negatively regulate the activity of homotrimeric non-collagenous domain 1 (PubMed:11257123).
Domains: Fz (PF01392), Collagen; (PF01391), DUF959 (PF06121), Endostatin (PF06482)

Pathways
Protein digestion and absorption (map04974)

Associated metabolites
Endostatin

Gene Ontology
Biological process: endothelial cell morphogenesis; organ morphogenesis; extracellular matrix organization; collagen fibril organization; response to hydrostatic pressure; visual perception; response to drug; cell adhesion; negative regulation of cell proliferation; angiogenesis
Cellular component: endoplasmic reticulum lumen; extracellular vesicular exosome; extracellular space; extracellular matrix; collagen-containing extracellular matrix; basement membrane; collagen; extracellular region
Molecular function: metal ion binding; identical protein binding; extracellular matrix structural constituent

References
PMID 15489334, PMID 10830953, PMID 18987736, PMID 9503365, PMID 14614989, PMID 8188291, PMID 11517600, PMID 9724722, PMID 10942434, PMID 11606364, PMID 14695535, PMID 24275569, PMID 9459295, PMID 10441114, PMID 10626789, PMID 11257123, PMID 17644065, PMID 23667181, PMID 30007336

Protein: Collagen alpha-1(XVIII) chain (gene COL18A1, UniProt P39060, HMDBP13479)